EC 1.14.12.18: biphenyl 2,3-dioxygenase

Other names: biphenyl dioxygenase
Class: Oxidoreductases (EC 1.-.-.-) > Acting on paired donors, with incorporation or reduction of molecular oxygen. The oxygen incorporated need not be derived from O2 (EC 1.14.-.-) > With NADH or NADPH as one donor, and incorporation of two atoms of oxygen into one donor (EC 1.14.12.-)
Reaction catalysed:
- biphenyl + NADH + O2 + H(+) = (2R,3S)-3-phenylcyclohexa-3,5-diene-1,2-diol + NAD(+)
Rhea reactions: biphenyl + NADH + O2 + H(+) = (2R,3S)-3-phenylcyclohexa-3,5-diene-1,2-diol + NAD(+) (RHEA:18165)
Comments:
- The enzyme from Burkholderia fungorum strain LB400 (previously Pseudomonas sp.) is part of a multicomponent system composed of an NADH:ferredoxin oxidoreductase (FAD cofactor), a [2Fe-2S] Rieske-type ferredoxin, and a terminal oxygenase that contains a [2Fe-2S] Rieske-type iron-sulfur cluster and a catalytic mononuclear nonheme iron center.
- Chlorine-substituted biphenyls can also act as substrates.
- Similar to the three-component enzyme systems EC 1.14.12.3 and EC 1.14.12.11.
Cofactors recorded on its proteins: [2Fe-2S] cluster (5), Fe cation (5)
Pathways recorded on its proteins:
- Xenobiotic degradation; biphenyl degradation; 2-hydroxy-2,4-pentadienoate and benzoate from biphenyl (9)

Swiss-Prot proteins (9 in 5 organisms):
- Comamonas testosteroni (Pseudomonas testosteroni): bphA (Q46372), bphE (Q46373)
- Metapseudomonas furukawaii (Pseudomonas furukawaii): bphA (Q52028)
- Paraburkholderia xenovorans (strain LB400): bphA (P37333), bphE (P37334)
- Pseudomonas sp. (strain KKS102): bphA1 (Q52438), bphA2 (Q52439)
- Rhodococcus jostii (strain RHA1): bphA1 (Q53122), bphA2 (Q53123)
